Organism: Escherichia coli (strain ATCC 8739 / DSM 1576 / NBRC 3972 / NCIMB 8545 / WDCM 00012 / Crooks)

Member: S-adenosylmethionine:tRNA ribosyltransferase-isomerase, gene queA (EcolC_3228), UniProt B1J044, EC 2.4.99.17
  7-aminomethyl-7-carbaguanosine(34) in tRNA + S-adenosyl-L-methionine = epoxyqueuosine(34) in tRNA + adenine + L-methionine + 2 H(+) [RHEA:32155]
  Location: Cytoplasm
  Function: Transfers and isomerizes the ribose moiety from AdoMet to the 7-aminomethyl group of 7-deazaguanine (preQ1-tRNA) to give epoxyqueuosine (oQ-tRNA).
  Evidence for the pathway: by sequence model
Member: NADPH-dependent 7-cyano-7-deazaguanine reductase, gene queF (EcolC_0918), UniProt B1IU47, EC 1.7.1.13
  7-aminomethyl-7-carbaguanine + 2 NADP(+) = 7-cyano-7-carbaguanine + 2 NADPH + 3 H(+) [RHEA:13409]
  Location: Cytoplasm
  Function: Catalyzes the NADPH-dependent reduction of 7-cyano-7-deazaguanine (preQ0) to 7-aminomethyl-7-deazaguanine (preQ1).
  Evidence for the pathway: by sequence model
Member: Queuine tRNA-ribosyltransferase, gene tgt (EcolC_3227), UniProt B1J043, EC 2.4.2.29
  7-aminomethyl-7-carbaguanine + guanosine(34) in tRNA = 7-aminomethyl-7-carbaguanosine(34) in tRNA + guanine [RHEA:24104]
  Cofactors: Zn(2+)
  Function: Catalyzes the base-exchange of a guanine (G) residue with the queuine precursor 7-aminomethyl-7-deazaguanine (PreQ1) at position 34 (anticodon wobble position) in tRNAs with GU(N) anticodons (tRNA-Asp, -Asn, -His and -Tyr). Catalysis occurs through a double-displacement mechanism. The nucleophile active site attacks the C1' of nucleotide 34 to detach the guanine base from the RNA, forming a covalent enzyme-RNA intermediate. The proton acceptor active site deprotonates the incoming PreQ1, allowing a nucleophilic attack on the C1' of the ribose to form the product. After dissociation, two additional enzymatic reactions on the tRNA convert PreQ1 to queuine (Q), resulting in the hypermodified nucleoside queuosine (7-(((4,5-cis-dihydroxy-2-cyclopenten-1-yl)amino)methyl)-7-deazaguanosine).
  Evidence for the pathway: by sequence model

Pathway: tRNA-queuosine biosynthesis (trna modification) in Escherichia coli (strain ATCC 8739 / DSM 1576 / NBRC 3972 / NCIMB 8545 / WDCM 00012 / Crooks).
